Curated chemical-gene interactions, Comparative Toxicogenomics Database
Organism: Caenorhabditis elegans

Effects on cell and tissue processes:
- the compound inhibits the reaction [GAS-1 gene mutant form results in increased oxidative phosphorylation] (PMID 25744875)
- the compound inhibits the reaction [GAS-1 gene mutant form affects regulation of mitochondrial membrane potential] (PMID 25744875)

Compound: Fenofibrate (MeSH D011345)
